Reactions of EC class 2.4.1 outside named pathways (BKMS-react) (part 6 of 7)

- glucuronosyltransferase (EC 2.4.1.17): 16alpha-hydroxyprogesterone + UDP-glucuronate = UDP + 16alpha-hydroxyprgesterone-16-O-D-glucuronate
   note: natural substrates
   ids: BRENDA BS386040
- glucuronosyltransferase (EC 2.4.1.17): 21-hydroxyprogesterone + UDP-glucuronate = UDP + 21-hydroxyprogesterone-21-O-D-glucuronate
   note: natural substrates
   ids: BRENDA BS386063
- glucuronosyltransferase (EC 2.4.1.17): 6alpha-hydroxyprogesterone + UDP-glucuronate = UDP + 6alpha-hydroxyprogesteron-6-O-alpha-D-glucuronate
   note: natural substrates
   ids: BRENDA BS386168
- flavonol-3-O-glucoside L-rhamnosyltransferase (EC 2.4.1.159): UDPrhamnose + flavonol 3-O-glucoside = UDP + flavonol 3-O-rhamnosylglucoside
   note: natural substrates
   ids: BRENDA BS322093
- glucuronosyltransferase (EC 2.4.1.17): UDP-D-glucuronate + 3-hydroxydesloratadine = UDP + 3-hydroxydesloratadine beta-O-D-glucuronoside
   note: natural substrates
   ids: BRENDA BS399052
- glucuronosyltransferase (EC 2.4.1.17): UDP-D-glucuronate + 4-hydroxy-N-desmethyl-tamoxifen = UDP + 4-hydroxy-N-desmethyl-tamoxifen beta-D-glucuronoside
   note: natural substrates
   ids: BRENDA BS399054
- glucuronosyltransferase (EC 2.4.1.17): UDP-D-glucuronate + 4'-hydroxy-warfarin = UDP + 4'-hydroxy-warfarin beta-D-glucuronoside
   note: natural substrates
   ids: BRENDA BS399056
- glucuronosyltransferase (EC 2.4.1.17): UDP-D-glucuronate + 6-hydroxy-warfarin = UDP + 6-hydroxy-warfarin beta-D-glucuronoside
   note: natural substrates
   ids: BRENDA BS399057
- glucuronosyltransferase (EC 2.4.1.17): UDP-D-glucuronate + 7-hydroxy-warfarin = UDP + 7-hydroxy-warfarin beta-D-glucuronoside
   note: natural substrates
   ids: BRENDA BS399058
- glucuronosyltransferase (EC 2.4.1.17): UDP-D-glucuronate + 8-hydroxy-warfarin = UDP + 8-hydroxy-warfarin beta-D-glucuronoside
   note: natural substrates
   ids: BRENDA BS399059
- glucuronosyltransferase (EC 2.4.1.17): UDP-D-glucuronate + androsterone = UDP + androsterone 3-O-beta-D-glucuronoside
   note: natural substrates
   ids: BRENDA BS399062
- glucuronosyltransferase (EC 2.4.1.17): UDP-D-glucuronate + bisdemethoxy-curcumin = UDP + bisdemethoxy-curcumin phenolic beta-D-monoglucuronide
   note: natural substrates
   ids: BRENDA BS399064
- glucuronosyltransferase (EC 2.4.1.17): UDP-D-glucuronate + dehydrotestosterone = UDP + dehydrotestosterone 17-O-beta-D-glucuronoside
   note: natural substrates
   ids: BRENDA BS399069
- glucuronosyltransferase (EC 2.4.1.17): UDP-D-glucuronate + demethoxy-curcumin = UDP + demethoxy-curcumin phenolic beta-D-monoglucuronide
   note: natural substrates
   ids: BRENDA BS399070
- glucuronosyltransferase (EC 2.4.1.17): UDP-D-glucuronate + dihydrotestosterone = UDP + dihydrotestosterone 17-O-beta-D-glucuronoside
   note: natural substrates
   ids: BRENDA BS399073
- glucuronosyltransferase (EC 2.4.1.17): UDP-D-glucuronate + flurbiprofen = UDP + flurbiprofen beta-D-glucuronoside
   note: natural substrates
   ids: BRENDA BS399076
- glucuronosyltransferase (EC 2.4.1.17): UDP-D-glucuronate + frusemide = UDP + frusemide beta-D-glucuronoside
   note: natural substrates
   ids: BRENDA BS399077
- glucuronosyltransferase (EC 2.4.1.17): UDP-alpha-D-glucuronate + (S)-naproxen = UDP + beta-D-glucuronosyl (S)-naproxen
   note: natural substrates
   ids: BRENDA BS378152
- glucuronosyltransferase (EC 2.4.1.17): UDP-D-glucuronate + tamoxifen + H+ = UDP + tamoxifen beta-D-glucuronoside
   note: natural substrates
   ids: BRENDA BS399091
- glucuronosyltransferase (EC 2.4.1.17): UDP-glucuronate + trans-resveratrol = UDP + trans-resveratrol beta-D-glucuronoside
   note: natural substrates
   ids: BRENDA BS434877
- acetylgalactosaminyl-O-glycosyl-glycoprotein beta-1,6-N-acetylglucosaminyltransferase (EC 2.4.1.148): UDP-N-acetyl-alpha-D-glucosamine + N-acetyl-beta-D-glucosaminyl-(1->3)-N-acetyl-alpha-D-galactosaminyl-Ser/Thr = UDP + N-acetyl-beta-D-glucosaminyl-(1->6)-[N-acetyl-beta-D-glucosaminyl-(1->3)]-N-acetyl-alpha-D-galactosaminyl-Ser/Thr
   note: natural substrates
   ids: BRENDA BS422129
- protein N-acetylglucosaminyltransferase (EC 2.4.1.94): UDP-N-acetyl-D-glucosamine + [protein]-L-asparagine = UDP + [protein]-N4-(N-acetyl-D-glucosaminyl)-L-asparagine
   note: natural substrates
   ids: BRENDA BR44263
- fucosylgalactoside 3-alpha-galactosyltransferase (EC 2.4.1.37): UDP-galactose + alpha-L-fucosyl-(1,2)-D-galactose = UDP + alpha-D-galactosyl-(1,3)-[alpha-L-fucosyl(1,2)]-D-galactose
   note: natural substrates
   ids: BRENDA BS407421
- D-Man-alpha-(1->3)-D-Glc-beta-(1->4)-D-Glc-alpha-1-diphosphoundecaprenol 2-beta-glucuronosyltransferase (EC 2.4.1.264): UDP-glucuronate + D-Man-alpha-(1->3)-D-Glc-beta-(1->4)-D-Glc-alpha-1-diphosphopolyisoprenol = UDP + GlcA-beta-(1->2)-D-Man-alpha-(1->3)-D-Glc-beta-(1->4)-D-Glc-alpha-1-diphosphopolyisoprenol
   note: natural substrates, polymer
   ids: BRENDA BS407436
- acetylgalactosaminyl-O-glycosyl-glycoprotein beta-1,3-N-acetylglucosaminyltransferase (EC 2.4.1.147): UDP-N-acetyl-alpha-D-glucosamine + N-acetyl-alpha-D-galactosaminyl-Ser/Thr = UDP + N-acetyl-beta-D-glucosaminyl-(1->)3-N-acetyl-alpha-D-galactosaminyl-Ser/Thr
   note: natural substrates
   ids: BRENDA BS407445
- protein O-GlcNAc transferase (EC 2.4.1.255): UDP-N-acetyl-alpha-D-glucosamine + [octamer-binding protein 4]-L-threonine = UDP + [protein]-3-O-(N-acetyl-beta-D-glucosaminyl)-L-threonine
   note: natural substrates
   ids: BRENDA BS457354
- cyclomaltodextrin glucanotransferase (EC 2.4.1.19): starch = alpha-cyclodextrin + beta-cyclodextrin + gamma-cyclodextrin
   note: natural substrates, generic
   ids: BRENDA BS446358
- cyclomaltodextrin glucanotransferase (EC 2.4.1.19): starch + glycosyl acceptor = beta-cyclodextrin
   note: natural substrates, generic
   ids: BRENDA BS434809
- cyclomaltodextrin glucanotransferase (EC 2.4.1.19): alpha-D-glucopyranosyl-(1-4)-alpha-D-glucopyranosyl-(1-4)-alpha-D-glucopyranosyl-(1-4)-alpha-D-glucopyranosyl-(1-4)-alpha-D-glucopyranosyl-(1-4)-alpha-D-glucopyranosyl-(1-4)-alpha-D-glucopyranose = alpha-cyclodextrin + alpha-D-glucose
   note: natural substrates
   ids: BRENDA BR44185
- soyasapogenol B glucuronide arabinosyltransferase (EC 2.4.1.B81): UDP-alpha-L-arabinose + soyasapogenol B 3-O-beta-D-glucuronide = UDP + soyasaponin Ad
   note: natural substrates
   ids: BRENDA BR53153
- polypeptide N-acetylgalactosaminyltransferase (EC 2.4.1.41): UDP-N-acetyl-alpha-D-galactosamine + [protein]-L-threonine = UDP + [protein]-3-O-(N-acetyl-alpha-D-galactosaminyl)-L-threonine
   note: natural substrates
   ids: BRENDA BR52119
- N-acetylgalactosamine-N,N'-diacetylbacillosaminyl-diphospho-undecaprenol 4-alpha-N-acetylgalactosaminyltransferase (EC 2.4.1.291): UDP-N-acetyl-alpha-D-galactosamine + N-acetyl-D-galactosaminyl-alpha-(1->3)-N,N'-diacetyl-alpha-D-bacillosaminyl-diphospho-tritrans,heptacis-undecaprenol = UDP + N-acetyl-D-galactosaminyl-alpha-(1->4)-N-acetyl-D-galactosaminyl-alpha-(1->3)-N,N'-diacetyl-alpha-D-bacillosaminyl-diphospho-tritrans,heptacis-undecaprenol
   note: natural substrates
   ids: BRENDA BR50291
- globotriaosylceramide 3-beta-N-acetylgalactosaminyltransferase (EC 2.4.1.79): UDP-N-acetyl-alpha-D-galactosamine + alpha-D-galactosyl-(1->4)-beta-D-galactosyl-(1->4)-beta-D-glucosyl-(1<->1)-ceramide = UDP + N-acetyl-beta-D-galactosaminyl-(1->3)-alpha-D-galactosyl-(1->4)-beta-D-galactosyl-(1->4)-beta-D-glucosyl-(1<->1)-ceramide
   note: natural substrates, generic
   ids: BRENDA BR44250
- GalNAc-alpha-(1->4)-GalNAc-alpha-(1->3)-diNAcBac-PP-undecaprenol alpha-1,4-N-acetyl-D-galactosaminyltransferase (EC 2.4.1.292): 3 UDP-N-acetyl-alpha-D-galactosamine + GalNAc-alpha-(1->4)-GalNAc-alpha-(1->3)-diNAcBac-PP-tritrans,heptacis-undecaprenol = 3 UDP + [GalNAc-alpha-(1->4)]4-GalNAc-alpha-(1->3)-diNAcBac-PP-tritrans,heptacis-undecaprenol
   note: natural substrates
   ids: BRENDA BR50292
- N-acetyl-beta-glucosaminyl-glycoprotein 4-beta-N-acetylgalactosaminyltransferase (EC 2.4.1.244): UDP-N-acetyl-D-galactosamine + N-acetyl-beta-D-glucosaminyl-R group = UDP + N-acetyl-beta-D-galactosaminyl-(1,4)-N-acetyl-beta-D-glucosaminyl-R group
   note: natural substrates, generic
   ids: BRENDA BS386749
- (N-acetylneuraminyl)-galactosylglucosylceramide N-acetylgalactosaminyltransferase (EC 2.4.1.92): UDP-N-acetyl-alpha-D-galactosamine + O-(N-acetyl-alpha-neuraminyl)-(2->3)-O-beta-D-galactopyranosyl-(1->4)-beta-D-glucopyranosyl-(1<->1)-ceramide = UDP + O-2-(acetylamino)-2-deoxy-beta-D-galactopyranosyl-(1->4)-O-[N-acetyl-alpha-neuraminyl-(2->3)]-O-beta-D-galactopyranosyl-(1->4)-beta-D-glucopyranosyl-(1<->1)-ceramide
   note: natural substrates, generic
   ids: BRENDA BR44261
- N-acetylneuraminylgalactosylglucosylceramide beta-1,4-N-acetylgalactosaminyltransferase (EC 2.4.1.165): UDP-N-acetyl-alpha-D-galactosamine + alpha-N-acetylneuraminyl-(2->3)-beta-D-galactosyl-(1->4)-beta-D-glucosyl-(1<->1)-ceramide = UDP + N-acetyl-beta-D-galactosaminyl-(1->4)-[alpha-N-acetylneuraminyl-(2->3)]-beta-D-galactosyl-(1->4)-beta-D-glucosyl-(1<->1)-ceramide
   note: natural substrates, generic
   ids: BRENDA BR44169
- glycoprotein-fucosylgalactoside alpha-N-acetylgalactosaminyltransferase (EC 2.4.1.40): UDP-N-acetyl-D-galactosamine + alpha-L-fucosyl-1-2-D-galactosyl-O-R = UDP + N-acetyl-alpha-D-galactosaminyl-1,3-[alpha-L-fucosyl-1-2]-D-galactosyl-O-R
   note: natural substrates, generic
   ids: BRENDA BS375365
- glucuronosyl-N-acetylgalactosaminyl-proteoglycan 4-beta-N-acetylgalactosaminyltransferase (EC 2.4.1.175): UDP-N-acetyl-alpha-D-galactosamine + chondroitin oligosaccharide = UDP + N-acetyl-beta-D-galactosaminyl chondroitin oligosaccharide
   note: natural substrates, generic, polymer
   ids: BRENDA BS370464
- globoside alpha-N-acetylgalactosaminyltransferase (EC 2.4.1.88): UDP-N-acetyl-D-galactosamine + N-acetyl-D-galactosaminyl-1,3-D-galactosyl-1,4-D-galactosyl-1,4-D-glucosylceramide = UDP + N-acetyl-D-galactosaminyl-1,3-N-acetyl-D-galactosaminyl-1,3-D-galactosyl-1,4-D-galactosyl-1,4-D-glucosylceramide
   note: natural substrates, generic
   ids: BRENDA BS323041
- glucuronosyl-N-acetylgalactosaminyl-proteoglycan 4-beta-N-acetylgalactosaminyltransferase (EC 2.4.1.175): UDP-N-acetyl-alpha-D-galactosamine + chondroitin sulfate oligosaccharide = UDP + N-acetyl-beta-D-galactosaminyl chondroitin sulfate oligosaccharide
   note: natural substrates, generic, polymer
   ids: BRENDA BS370465
- glucuronylgalactosylproteoglycan 4-beta-N-acetylgalactosaminyltransferase (EC 2.4.1.174): UDP-N-acetyl-D-galactosamine + beta-D-glucuronyl-(1->3)-D-galactosyl-proteoglycan = UDP + N-acetyl-D-galactosaminyl-(1->4)-beta-D-glucuronyl-(1->3)-beta-D-galactosyl-proteoglycan
   note: natural substrates, generic
   ids: BRENDA BS457357
- glucuronylgalactosylproteoglycan 4-beta-N-acetylgalactosaminyltransferase (EC 2.4.1.174): UDP-N-acetyl-D-galactosamine + beta-D-glucuronyl-(1->3)-D-galactosyl-proteoglycan = UDP + N-acetyl-D-galactosaminyl-(1->4)-beta-D-glucuronyl-(1->3)-beta-D-galactosylproteoglycan
   note: natural substrates, generic
   ids: BRENDA BS422127
- polypeptide N-acetylgalactosaminyltransferase (EC 2.4.1.41): UDP-N-acetyl-D-galactosamine + fibronectin = UDP + N-acetyl-D-galactosaminyl-fibronectin
   note: natural substrates
   ids: BRENDA BS322789
- polypeptide N-acetylgalactosaminyltransferase (EC 2.4.1.41): UDP-N-acetyl-D-galactosamine + kappa-casein = UDP + N-acetyl-D-galactosaminyl-kappa-casein
   note: natural substrates
   ids: BRENDA BS322776
- glucuronylgalactosylproteoglycan 4-beta-N-acetylgalactosaminyltransferase (EC 2.4.1.174): UDP-N-acetyl-D-galactosamine + glucuronylgalactosyl glycosides = UDP + N-acetyl-D-galactosaminylglucuronylgalactosyl glycosides
   note: natural substrates, generic
   ids: BRENDA BS370463
- N-acetylneuraminylgalactosylglucosylceramide beta-1,4-N-acetylgalactosaminyltransferase (EC 2.4.1.165): UDP-N-acetyl-D-galactosamine + NeuAcalpha(2-3)Galbeta(1-4)Glc = UDP + GalNAcbeta(1-4)(NeuAcalpha(2-3))Galbeta(1-4)Glc
   note: natural substrates
   ids: BRENDA BS322155
- polypeptide N-acetylgalactosaminyltransferase (EC 2.4.1.41): UDP-N-acetyl-D-galactosamine + osteopontin = UDP + N-acetyl-D-galactosaminyl-osteopontin
   note: natural substrates
   ids: BRENDA BS407443
- globoside alpha-N-acetylgalactosaminyltransferase (EC 2.4.1.88): UDP-N-acetyl-alpha-D-galactosamine + N-acetyl-beta-D-galactosaminyl-(1->3)-alpha-D-galactosyl-(1->4)-beta-D-galactosyl-(1->4)-beta-D-glucosyl-(1<->1)-ceramide = UDP + N-acetyl-alpha-D-galactosaminyl-(1->3)-N-acetyl-beta-D-galactosaminyl-(1->3)-alpha-D-galactosyl-(1->4)-beta-D-galactosyl-(1->4)-beta-D-glucosyl-(1<->1)-ceramide
   note: natural substrates, generic
   ids: BRENDA BR44257
- polypeptide N-acetylgalactosaminyltransferase (EC 2.4.1.41): UDP-N-acetyl-D-galactosamine + syndecan-3 = UDP + N-acetyl-D-galactosaminyl-syndecan-3
   note: natural substrates
   ids: BRENDA BS322790
- polypeptide N-acetylgalactosaminyltransferase (EC 2.4.1.41): UDP-N-acetyl-D-galactosamine + bone sialoprotein = UDP + UDP-N-acetyl-D-galactosaminyl-bone sialoprotein
   note: natural substrates
   ids: BRENDA BS407441
- glucuronosyl-N-acetylgalactosaminyl-proteoglycan 4-beta-N-acetylgalactosaminyltransferase (EC 2.4.1.175): UDP-N-acetyl-D-galactosamine + beta-D-glucuronyl-(1->3)-N-acetyl-beta-D-galactosaminyl-proteoglycan = UDP + N-acetyl-D-galactosaminyl-(1->4)-beta-D-glucuronosyl-(1->3)-N-acetyl-beta-D-galactosaminyl-proteoglycan
   note: natural substrates, generic
   ids: BRENDA BS422128
- polypeptide N-acetylgalactosaminyltransferase (EC 2.4.1.41): UDP-N-acetyl-alpha-D-galactosamine + polypeptide Muc1 = UDP + N-acetyl-alpha-D-galactosaminyl-polypeptide Muc1
   note: natural substrates, generic
   ids: BRENDA BS434883
- polypeptide N-acetylgalactosaminyltransferase (EC 2.4.1.41): UDP-N-acetyl-alpha-D-galactosamine + polypeptide MUC13 = UDP + N-acetyl-alpha-D-galactosaminyl-polypeptide MUC13
   note: natural substrates, generic
   ids: BRENDA BS434882
- glucuronosyl-N-acetylgalactosaminyl-proteoglycan 4-beta-N-acetylgalactosaminyltransferase (EC 2.4.1.175): UDP-N-acetyl-alpha-D-galactosamine + beta-D-glucuronosyl-(1->3)-N-acetyl-beta-D-galactosaminyl-proteoglycan = UDP + N-acetyl-beta-D-galactosaminyl-(1->4)-beta-D-glucuronosyl-(1->3)-N-acetyl-beta-D-galactosaminyl-proteoglycan
   note: natural substrates, generic
   ids: BRENDA BS434879
- globoside alpha-N-acetylgalactosaminyltransferase (EC 2.4.1.88): UDP-N-acetyl-D-galactosamine + N-acetyl-D-galactosaminyl-1,3-D-galactosyl-R = UDP + N-acetyl-D-galactosaminyl-1,3-N-acetyl-D-galactosaminyl-1,3-D-galactosyl-R
   note: natural substrates, generic
   ids: BRENDA BS375366
- N-acetyl-beta-glucosaminyl-glycoprotein 4-beta-N-acetylgalactosaminyltransferase (EC 2.4.1.244): UDP-N-acetyl-alpha-D-galactosamine + N-acetyl-beta-D-glucosaminyl group = UDP + N-acetyl-beta-D-galactosaminyl-(1->4)-N-acetyl-beta-D-glucosaminyl group
   note: natural substrates
   ids: BRENDA BR48671
- polypeptide N-acetylgalactosaminyltransferase (EC 2.4.1.41): UDP-N-acetyl-alpha-D-galactosamine + [protein]-L-serine = UDP + [protein]-3-O-(N-acetyl-alpha-D-galactosaminyl)-L-serine
   note: natural substrates, protein
   ids: BRENDA BR52118
- laminaribiose phosphorylase (EC 2.4.1.31): alpha-D-mannose 1-phosphate + D-glucose = beta-D-mannopyranosyl-(1->3)-D-glucopyranose + phosphate
   note: natural substrates
   ids: BRENDA BS454327
- 4-alpha-glucanotransferase (EC 2.4.1.25): maltononaose + maltotriose = maltoundecaose + D-glucose
   note: natural substrates
   ids: BRENDA BR44206
- galactinol-raffinose galactosyltransferase (EC 2.4.1.67); galactinol-sucrose galactosyltransferase (EC 2.4.1.82): 1-alpha-D-galactosyl-myo-inositol + D-ononitol = myo-inositol + alpha-D-galactosyl-D-ononitol
   note: natural substrates
   ids: BRENDA BS355111
- cyclomaltodextrin glucanotransferase (EC 2.4.1.19): starch + glycosyl acceptor = alpha-cyclodextrin
   note: natural substrates, generic
   ids: BRENDA BS434808
- polygalacturonate 4-alpha-galacturonosyltransferase (EC 2.4.1.43): UDP-alpha-D-galacturonate + [(1->4)-alpha-D-galacturonosyl]n = UDP + [(1->4)-alpha-D-galacturonosyl]n+1
   note: natural substrates, generic, polymer
   ids: BRENDA BR44223
- 4-alpha-glucanotransferase (EC 2.4.1.25): maltopentaose + maltopentaose = maltooligosaccharides
   note: natural substrates, polymer
   ids: BRENDA BS370372
- erythronolide mycarosyltransferase (EC 2.4.1.328): dTDP-beta-L-mycarose + erythronolide B = dTDP + 3-beta-L-mycarosylerythronolide B
   note: natural substrates
   ids: BRENDA BS424798
- 4-O-(alpha-L-rhodosaminyl)aklavinone L-2-deoxyfucosyltransferase (EC 2.4.1.B46): dTDP-2-deoxy-beta-L-fucose + 4-O-(alpha-L-rhodosaminyl)aklavinone = dTDP + 4-O-[(4-O-2-deoxy-alpha-L-fucosyl)-alpha-L-rhodosaminyl]aklavinone
   note: natural substrates
   ids: BRENDA BR50868
- type 1 galactoside alpha-(1,2)-fucosyltransferase (EC 2.4.1.69): GDP-beta-L-fucose + beta-D-galactosyl-(1->3)-N-acetyl-beta-D-glucosaminyl-(1->3)-beta-D-galactosyl-(1->4)-beta-D-glucosyl-(1<->1)-ceramide = GDP + alpha-L-fucosyl-(1->2)-beta-D-galactosyl-(1->3)-N-acetyl-beta-D-glucosaminyl-(1->3)-beta-D-galactosyl-(1->4)-beta-D-glucosyl-(1<->1)-ceramide
   note: natural substrates, generic
   ids: BRENDA BS434661
- mannosyl-3-phosphoglycerate synthase (EC 2.4.1.217): GDP-glucose + 3-phospho-D-glycerate = GDP + 2-(alpha-D-glucosyl)-3-phosphoglycerate
   note: natural substrates
   ids: BRENDA BS434666
- GDP-mannose:cellobiosyl-diphosphopolyprenol alpha-mannosyltransferase (EC 2.4.1.252): GDP-mannose + D-Glc-beta-(1->4)-Glc-alpha-1-diphosphopolyprenol = GDP + D-Man-alpha-(1->3)-D-Glc-beta-(1->4)-D-Glc-alpha-1-diphosphopolyprenol
   note: natural substrates, polymer
   ids: BRENDA BS407218
- glycoprotein 3-alpha-L-fucosyltransferase (EC 2.4.1.214): GDP-beta-L-fucose + Manalpha(1->6)[Manalpha(1->3)]Manbeta(1->4)GlcNAcbeta(1->4)[L-Fucalpha(1->6)]GlcNAc = GDP + Manalpha(1->6)[Manalpha(1->3)]Manbeta(1->4)GlcNAcbeta(1->4)[L-Fucalpha(1->3)][L-Fucalpha(1->6)]GlcNAc
   note: natural substrates
   ids: BRENDA BS421978
- heteroglycan alpha-mannosyltransferase (EC 2.4.1.48): GDP-mannose + heteroglycan = GDP + 1,2(or 1,3)-alpha-D-mannosylheteroglycan
   note: natural substrates, generic
   ids: BRENDA BS370376
- alpha-1,2-colitosyltransferase (EC 2.4.1.341): GDP-beta-L-colitose + beta-D-galactopyranosyl-(1->3)-N-acetyl-D-glucosamine = GDP + alpha-L-colitosyl-(1->2)-beta-D-galactosyl-(1->3)-N-acetyl-D-glucosamine
   note: natural substrates
   ids: BRENDA BR51709
- 4-galactosyl-N-acetylglucosaminide 3-alpha-L-fucosyltransferase (EC 2.4.1.152): GDP-beta-L-fucose + beta-D-galactosyl-(1->4)-N-acetyl-D-glucosaminyl-R = GDP + beta-D-galactosyl-(1->4)-[alpha-L-fucosyl-(1->3)]-N-acetyl-beta-D-glucosaminyl-R
   note: natural substrates, generic
   ids: BRENDA BS434663
- type 1 galactoside alpha-(1,2)-fucosyltransferase (EC 2.4.1.69): GDP-beta-L-fucose + beta-D-galactosyl-(1->3)-N-acetyl-beta-D-glucosaminyl-R = GDP + alpha-L-fucosyl-(1->2)-beta-D-galactosyl-(1->3)-N-acetyl-beta-D-glucosaminyl-R
   note: natural substrates
   ids: BRENDA BR44243
- sordaricin 6-deoxyaltrosyltransferase (EC 2.4.1.353): GDP-alpha-D-mannose + sordaricin = 2'-O-beta-D-mannosylsordaricin + GDP
   note: natural substrates
   ids: BRENDA BS442414
- type 2 galactoside alpha-(1,2)-fucosyltransferase (EC 2.4.1.344); type 1 galactoside alpha-(1,2)-fucosyltransferase (EC 2.4.1.69): GDP-beta-L-fucose + beta-D-galactosyl-(1->3)-N-acetyl-beta-D-galactosamine = GDP + alpha-L-fucosyl-(1->2)-beta-D-galactosyl-(1->3)-N-acetyl-beta-D-galactosamine
   note: natural substrates
   ids: BRENDA BS438343
- type 2 galactoside alpha-(1,2)-fucosyltransferase (EC 2.4.1.344); type 1 galactoside alpha-(1,2)-fucosyltransferase (EC 2.4.1.69): GDP-beta-L-fucose + beta-D-galactosyl-(1->4)-N-acetyl-beta-D-galactosamine = GDP + alpha-L-fucosyl-(1->2)-beta-D-galactosyl-(1->4)-N-acetyl-beta-D-galactosamine
   note: natural substrates
   ids: BRENDA BS438344
- type 2 galactoside alpha-(1,2)-fucosyltransferase (EC 2.4.1.344); type 1 galactoside alpha-(1,2)-fucosyltransferase (EC 2.4.1.69): GDP-beta-L-fucose + beta-D-galactosyl-(1->4)-N-acetyl-beta-D-glucosamine = GDP + alpha-L-fucosyl-(1->2)-beta-D-galactosyl-(1->4)-N-acetyl-beta-D-glucosamine
   note: natural substrates
   ids: BRENDA BS438346
- type 2 galactoside alpha-(1,2)-fucosyltransferase (EC 2.4.1.344); type 1 galactoside alpha-(1,2)-fucosyltransferase (EC 2.4.1.69): GDP-beta-L-fucose + phenyl beta-D-galactopyranoside = GDP + phenyl alpha-L-fucosyl-(1->2)-beta-D-galactopyranoside
   note: natural substrates
   ids: BRENDA BS438347
- GlcAGroAc2:mannosyltransferase (EC 2.4.1.B74): GDP-alpha-D-mannose + 1,2-di-O-C16/C18:1-(alpha-D-glucopyranosyluronic acid)-(1->3)-glycerol = GDP + 1,2-di-O-C16/C18:1-(alpha-D-mannopyranosyl)-(1->4)-(alpha-D-glucopyranosyluronic acid)-(1->3)-glycerol
   note: natural substrates
   ids: BRENDA BR52340
- glycoprotein 3-alpha-L-fucosyltransferase (EC 2.4.1.214): GDP-beta-L-fucose + N4-[beta-D-GlcNAc-(1->2)-alpha-D-Man-(1->3)-[beta-D-GlcNAc-(1->2)-alpha-D-Man-(1->6)]-beta-D-Man-(1->4)-beta-D-GlcNAc-(1->4)-beta-D-GlcNAc]-L-asparaginyl-[protein] = GDP + N4-[beta-D-GlcNAc-(1->2)-alpha-D-Man-(1->3)-[beta-D-GlcNAc-(1->2)-alpha-D-Man-(1->6)]-beta-D-Man-(1->4)-beta-D-GlcNAc-(1->4)-[alpha-L-Fuc-(1->3)]-beta-D-GlcNAc]-L-asparaginyl-[protein]
   note: natural substrates
   ids: BRENDA BR33802
- polymannosyl GlcNAc-diphospho-ditrans,octacis-undecaprenol 2,3-alpha-mannosylpolymerase (EC 2.4.1.371): 2 GDP-alpha-D-mannose + alpha-D-Man-(1->2)-alpha-D-Man-(1->2)-[alpha-D-Man-(1->3)-alpha-D-Man-(1->3)-alpha-D-Man-(1->2)-alpha-D-Man-(1->2)]n-alpha-D-Man-(1->3)-alpha-D-Man-(1->3)-alpha-D-Man-(1->3)-alpha-D-GlcNAc-diphospho-ditrans,octacis-undecaprenol = 2 GDP + [alpha-D-Man-(1->3)-alpha-D-Man-(1->3)-alpha-D-Man-(1->2)-alpha-D-Man-(1->2)]n+1-alpha-D-Man-(1->3)-alpha-D-Man-(1->3)-alpha-D-Man-(1->3)-alpha-D-GlcNAc-diphospho-ditrans,octacis-undecaprenol
   note: natural substrates, generic
   ids: BRENDA BR52995
- beta-1,2-mannooligosaccharide synthase (EC 2.4.1.374): GDP-alpha-D-mannose + [(1->2)-beta-D-mannosyl]n = GDP + [(1->2)-beta-D-mannosyl]n+1
   note: natural substrates, generic
   ids: BRENDA BR52998
- type 2 galactoside alpha-(1,2)-fucosyltransferase (EC 2.4.1.344); type 1 galactoside alpha-(1,2)-fucosyltransferase (EC 2.4.1.69): GDP-beta-L-fucose + beta-D-galactosyl-(1->3)-N-acetyl-beta-D-glucosamine = GDP + alpha-L-fucosyl-(1->2)-beta-D-galactosyl-(1->3)-N-acetyl-beta-D-glucosamine
   note: natural substrates
   ids: BRENDA BS438345
- GDP-Man:alpha-D-Gal-diphosphoundecaprenol alpha-1,3-mannosyltransferase (EC 2.4.1.379): GDP-alpha-D-mannose + alpha-D-galactosyl-diphospho-ditrans-octacis-undecaprenol = GDP + alpha-D-Man-(1->3)-alpha-D-Gal-PP-Und
   note: natural substrates
   ids: BRENDA BR53236
- type 1 galactoside alpha-(1,2)-fucosyltransferase (EC 2.4.1.69): GDP-fucose + Galbeta1-4Glc = Fucalpha1-2Galbeta1-4Glc + GDP
   note: natural substrates
   ids: BRENDA BS390218
- glycoprotein 6-alpha-L-fucosyltransferase (EC 2.4.1.68): GDP-beta-L-fucose + N4-[N-acetyl-beta-D-glucosaminyl-(1->2)-alpha-D-mannosyl-(1->3)-[N-acetyl-beta-D-glucosaminyl-(1->2)-alpha-D-mannosyl-(1->6)]-beta-D-mannosyl-(1->4)-N-acetyl-beta-D-glucosaminyl-(1->4)-N-acetyl-beta-D-glucosaminyl]asparagine = GDP + N4-[N-acetyl-beta-D-glucosaminyl-(1->2)-alpha-D-mannosyl-(1->3)-[N-acetyl-beta-D-glucosaminyl-(1->2)-alpha-D-mannosyl-(1->6)]-beta-D-mannosyl-(1->4)-N-acetyl-beta-D-glucosaminyl-(1->4)-[alpha-L-fucosyl-(1->6)]-N-acetyl-beta-D-glucosaminyl]asparagine
   note: natural substrates
   ids: BRENDA BS434665
- glycoprotein 6-alpha-L-fucosyltransferase (EC 2.4.1.68): GDP-L-fucose + N4-[N-acetyl-beta-D-glucosaminyl-(1-2)-alpha-D-mannosyl-(1-3)-[N-acetyl-beta-D-glucosaminyl-(1-2)-alpha-D-mannosyl-(1-6)]-beta-D-mannosyl-(1-4)-N-acetyl-beta-D-glucosaminyl-(1-4)-N-acetyl-beta-D-glucosaminyl]asparagine = GDP + N4-[N-acetyl-beta-D-glucosaminyl-(1-2)-alpha-D-mannosyl-(1-3)-[N-acetyl-beta-D-glucosaminyl-(1-2)-alpha-D-mannosyl-(1-6)]-beta-D-mannosyl-(1-4)-N-acetyl-beta-D-glucosaminyl-(1-4)-[alpha-L-fucosyl-(1-6)]-N-acetyl-beta-D-glucosaminyl]asparagine
   note: natural substrates
   ids: BRENDA BS322874
- glucomannan 4-beta-mannosyltransferase (EC 2.4.1.32): GDP-mannose + (glucomannan)n = GDP + (glucomannan)n+1
   note: natural substrates, generic, polymer
   ids: BRENDA BR44213
- phosphatidyl-myo-inositol alpha-mannosyltransferase (EC 2.4.1.345): GDP-mannose + phosphatidyl-myo-inositol = GDP + phosphatidyl-(2-O-alpha-D-manno-pyranosyl)-myo-inositol
   note: natural substrates, generic
   ids: BRENDA BS375132
- initiation-specific alpha-1,6-mannosyltransferase (EC 2.4.1.232): GDP-mannose + Man8GlcNAc = GDP + Man9GlcNAc
   note: natural substrates
   ids: BRENDA BR48052
- GlcA-beta-(1->2)-D-Man-alpha-(1->3)-D-Glc-beta-(1->4)-D-Glc-alpha-1-diphospho-ditrans,octacis-undecaprenol 4-beta-mannosyltransferase (EC 2.4.1.251): GDP-mannose + GlcA-beta-(1->2)-D-Man-alpha-(1->3)-D-Glc-beta-(1->4)-D-Glc-alpha-1-diphospho-dicis,octatrans-undecaprenol = GDP + D-Man-beta-(1->4)-GlcA-beta-(1->2)-D-Man-alpha-(1->3)-D-Glc-beta-(1->4)-D-Glc-alpha-1-diphospho-dicis,octatrans-undecaprenol
   note: natural substrates
   ids: BRENDA BS407221
- GDP-Man:Man1GlcNAc2-PP-dolichol alpha-1,3-mannosyltransferase (EC 2.4.1.132): GDPmannose + tetrasaccharide-diphosphoryl-lipid = GDP + mannosyl-alpha-1,3-tetrasaccharide-diphosphoryl-lipid
   note: natural substrates, generic
   ids: BRENDA BS353677
- undecaprenyl-phosphate mannosyltransferase (EC 2.4.1.54): GDPmannose + phospholipid = GDP + mannosyl-1-phospholipid
   note: natural substrates, generic
   ids: BRENDA BS370378
- peptide-O-fucosyltransferase (EC 2.4.1.221): GDP-fucose + TSR4 = GDP + fucosyl-TSR4
   note: natural substrates
   ids: BRENDA BS421979
- 4-galactosyl-N-acetylglucosaminide 3-alpha-L-fucosyltransferase (EC 2.4.1.152); glycoprotein 3-alpha-L-fucosyltransferase (EC 2.4.1.214): GDP-L-fucose + N4-[N-acetyl-beta-D-glucosaminyl-(1-2)-alpha-D-mannosyl-(1-3)-[N-acetyl-beta-D-glucosaminyl-(1-2)-alpha-D-mannosyl-(1-6)]-beta-D-mannosyl-(1-4)-N-acetyl-beta-D-glucosaminyl-(1-4)-N-acetyl-beta-D-glucosaminyl]asparagine = GDP + N4-[N-acetyl-beta-D-glucosaminyl-(1-2)-alpha-D-mannosyl-(1-3)-[N-acetyl-beta-D-glucosaminyl-(1-2)-alpha-D-mannosyl-(1-6)]-beta-D-mannosyl-(1-4)-N-acetyl-beta-D-glucosaminyl-(1-4)-[alpha-L-fucosyl-(1-3)]-N-acetyl-beta-D-glucosaminyl]asparagine
   note: natural substrates
   ids: BRENDA BS232418
- glycoprotein 6-alpha-L-fucosyltransferase (EC 2.4.1.68): GDP-beta-L-fucose + N4-[beta-D-GlcNAc-(1->2)-alpha-D-Man-(1->3)-[beta-D-GlcNAc-(1->2)-alpha-D-Man-(1->6)]-beta-D-Man-(1->4)-beta-D-GlcNAc-(1->4)-beta-D-GlcNAc]-L-asparaginyl-[protein] = GDP + N4-[beta-D-GlcNAc-(1->2)-alpha-D-Man-(1->3)-[beta-D-GlcNAc-(1->2)-alpha-D-Man-(1->6)]-beta-D-Man-(1->4)-beta-D-GlcNAc-(1->4)-[alpha-L-Fuc-(1->6)]-beta-D-GlcNAc]-L-asparaginyl-[protein]
   note: natural substrates
   ids: BRENDA BR44242
- peptide-O-fucosyltransferase (EC 2.4.1.221): GDP-L-fucose + micronemal protein 2 = GDP + fucosylated micronemal protein 2
   note: natural substrates
   ids: BRENDA BS457167
- peptide-O-fucosyltransferase (EC 2.4.1.221): GDP-L-fucose + Notch protein = GDP + fucosylated Notch protein
   note: natural substrates
   ids: BRENDA BS457168
- peptide-O-fucosyltransferase (EC 2.4.1.221): GDP-L-fucose + transcription regulators DELLA = GDP + fucosylated transcription regulators DELLA
   note: natural substrates
   ids: BRENDA BS457169
- peptide-O-fucosyltransferase (EC 2.4.1.221): GDP-beta-L-fucose + [protein]-(L-serine/L-threonine) = GDP + [protein]-3-O-(alpha-L-fucosyl)-(L-serine/L-threonine)
   note: natural substrates
   ids: BRENDA BR40574
- heteroglycan alpha-mannosyltransferase (EC 2.4.1.48): GDP-mannose + heteroglycan = GDP + 2(or 3)-alpha-D-mannosyl-heteroglycan
   note: natural substrates, generic
   ids: BRENDA BR44228
- 3-galactosyl-N-acetylglucosaminide 4-alpha-L-fucosyltransferase (EC 2.4.1.65): GDP-fucose + Gal-beta-1,4GlcNAc-beta-1-R = GDP + Gal-beta-1,4(fuc-alpha-1,3)GlcNAc-beta-1-R
   note: natural substrates, generic
   ids: BRENDA BS378678
- 4-galactosyl-N-acetylglucosaminide 3-alpha-L-fucosyltransferase (EC 2.4.1.152): GDP-beta-fucose + alpha2,3-sialyl N-acetyllactosaminyl-R = GDP + alpha1,3-fucosyl-alpha2,3-sialyl-N-acetyllactosaminyl-R
   note: natural substrates, generic
   ids: BRENDA BS378677
- 3-galactosyl-N-acetylglucosaminide 4-alpha-L-fucosyltransferase (EC 2.4.1.65): GDP-L-fucose + Lewis antigen = GDP + fucosylated Lewis antigen
   note: natural substrates
   ids: BRENDA BS378679
- type 1 galactoside alpha-(1,2)-fucosyltransferase (EC 2.4.1.69): GDP-fucose + Galbeta1-4GlcNAcbeta1-3Galbeta1-4Glc = Fucalpha1-2Galbeta1-4GlcNAcbeta1-3Galbeta1-4Glc + GDP
   note: natural substrates
   ids: BRENDA BS390220
- phosphatidyl-myo-inositol alpha-mannosyltransferase (EC 2.4.1.345): GDP-alpha-D-mannopyranose + 1-acyl-3-(2-(6-O-acyl-alpha-D-mannopyranosyl)-1D-myo-inositolphospho)-2-acyl-sn-glycerol = GDP + 1-acyl-3-(2-(6-O-acyl-alpha-D-mannopyranosyl)-6-O-alpha-D-mannopyranosyl-1D-myo-inositolphospho)-2-acyl-sn-glycerol
   note: natural substrates, generic
   ids: BRENDA BR44236
- 4-galactosyl-N-acetylglucosaminide 3-alpha-L-fucosyltransferase (EC 2.4.1.152): GDP-beta-L-fucose + NeuAcalpha(2,3)-Galbeta(1,4)-GlcNAc-R = GDP + NeuAcalpha(2,3)-Galbeta(1,4)[Fucalpha1-3]-GlcNAc-R
   note: natural substrates, generic
   ids: BRENDA BS398883
- 4-galactosyl-N-acetylglucosaminide 3-alpha-L-fucosyltransferase (EC 2.4.1.152): GDP-beta-L-fucose + Neu5Acalpha-(2,3)-Galbeta-(1,4)-GlcNAcbeta-R = GDP + Neu5Acalpha-(2,3)-Galbeta-(1,4)-[Fucalpha-(1,3)]-GlcNAcbeta-R
   note: natural substrates, generic
   ids: BRENDA BS398882
- 4-galactosyl-N-acetylglucosaminide 3-alpha-L-fucosyltransferase (EC 2.4.1.152): GDP-beta-L-fucose + NeuAcalpha(2,3)-Galbeta(1,4)[SO3H-6]-GlcNAc-R = GDP + NeuAcalpha(2,3)-Galbeta(1,4)[Fucalpha1-3][SO3H-6]-GlcNAc-R
   note: natural substrates, generic
   ids: BRENDA BS398884
- 4-galactosyl-N-acetylglucosaminide 3-alpha-L-fucosyltransferase (EC 2.4.1.152): GDP-beta-L-fucose + N-acetyllactosamine = GDP + L-Fuc-alpha-(1->3)-[D-Gal-beta(1->4)]-D-GlcNac
   note: natural substrates
   ids: BRENDA BS434664
- GDP-Man:Man3GlcNAc2-PP-dolichol alpha-1,2-mannosyltransferase (EC 2.4.1.131); GDP-mannose:cellobiosyl-diphosphopolyprenol alpha-mannosyltransferase (EC 2.4.1.252); cyanohydrin beta-glucosyltransferase (EC 2.4.1.85): more = more
   note: natural substrates, generic
   ids: BRENDA BS1440
- cyclomaltodextrin glucanotransferase (EC 2.4.1.19): soluble starch + glycosyl acceptor = beta-cyclodextrin
   note: natural substrates, generic
   ids: BRENDA BS322339
- cyclomaltodextrin glucanotransferase (EC 2.4.1.19): soluble starch = beta-cyclodextrin
   note: natural substrates
   ids: BRENDA BS421511
- cyclomaltodextrin glucanotransferase (EC 2.4.1.19): starch + glycosyl acceptor = cyclodextrins
   note: natural substrates, generic
   ids: BRENDA BS434810
- cyclomaltodextrin glucanotransferase (EC 2.4.1.19): soluble starch + glycosyl acceptor = cyclodextrins
   note: natural substrates, generic
   ids: BRENDA BS322293
- aldose beta-D-fructosyltransferase (EC 2.4.1.162): fructose donor + fructose acceptor = D-aldose + D-aldosyl beta-D-fructoside
   note: natural substrates, generic
   ids: BRENDA BS322102
- cyclomaltodextrin glucanotransferase (EC 2.4.1.19): potato starch + glycosyl acceptor = alpha-cyclodextrin + beta-cyclodextrin + gamma-cyclodextrin
   note: natural substrates, generic
   ids: BRENDA BS434725
- inulosucrase (EC 2.4.1.9): sucrose + [(2->1)-beta-D-fructosyl]n = alpha-D-glucose + [(2->1)-beta-D-fructosyl]n+1
   note: natural substrates, generic, polymer
   ids: BRENDA BS454655
- inulosucrase (EC 2.4.1.9): sucrose + [(2->1)-beta-D-fructosyl]n = glucose + [(2->1)-beta-D-fructosyl]n+1
   note: natural substrates, generic, polymer
   ids: BRENDA BS419610
- levansucrase (EC 2.4.1.10): sucrose + alpha-D-glucosyl-(1->2)-[(2->6)-alpha-D-fructosyl]n = D-glucose + alpha-D-glucosyl-(1->2)-[(2->6)-alpha-D-fructosyl]n+1
   note: natural substrates, generic
   ids: BRENDA BS434812
- amylosucrase (EC 2.4.1.4): sucrose + phloretin = D-fructose + phloretin glucoside A1 + phloretin glucoside A2 + phloretin glucoside A3
   note: natural substrates
   ids: BRENDA BS434817
- amylosucrase (EC 2.4.1.4): sucrose + maltotriose = D-fructose + maltotetraose
   note: natural substrates
   ids: BRENDA BS434816
- amylosucrase (EC 2.4.1.4): sucrose + maltotetraose = D-fructose + maltopentaose
   note: natural substrates
   ids: BRENDA BS434815
- amylosucrase (EC 2.4.1.4): sucrose + maltopentaose = D-fructose + maltohexaose
   note: natural substrates
   ids: BRENDA BS434814
- sucrose-1,6-alpha-glucan 3(6)-alpha-glucosyltransferase (EC 2.4.1.125): sucrose + [(1->6)-alpha-D-glucosyl]n = D-fructose + (1->3)-alpha-D-glucosyl-[(1->6)-alpha-D-glucosyl]n
   note: natural substrates, generic, polymer
   ids: BRENDA BR50368
- sucrose phosphorylase (EC 2.4.1.7): sucrose + caffeic acid = D-fructose + caffeoyl-beta-D-glucoside
   note: natural substrates
   ids: BRENDA BS407395
- alpha-(1->2) branching sucrase (EC 2.4.1.373): sucrose + alpha-1,6-dextran = D-fructose + alpha-1,6-dextran containing a (1->2)-alpha-D-glucose branch
   note: natural substrates, generic
   ids: BRENDA BS448979
- inulosucrase (EC 2.4.1.9): sucrose + [(beta-D-Fruf-(2->1))n]-alpha-D-Glup = alpha-D-glucose + [(beta-D-Fruf-(2->1))n+1]-alpha-D-Glup
   note: natural substrates, generic
   ids: BRENDA BR44258
- 6G-fructosyltransferase (EC 2.4.1.243): 1-kestose + 3 sucrose = 3 neokestose + H2O
   note: natural substrates
   ids: BRENDA BS380846